UFD1 (ubiquitin fusion degradation 1 like (yeast))
Signalling relations curated in SPIKE. Organism: Homo sapiens.

- Interacts with: VCP [PMID 16525503]